Cyclic-di-GMP-binding biofilm dispersal mediator protein (bdcA, b4249, UniProt P39333)

Organism: Escherichia coli K-12 MG1655
General function: single-species biofilm formation
Specific function: Increases biofilm dispersal. Acts by binding directly to the signaling molecule cyclic-di-GMP, which decreases the intracellular concentration of cyclic-di-GMP and leads to biofilm dispersal. Also controls other biofilm-related phenotypes such as cell motility, cell size, cell aggregation and production of extracellular DNA and extracellular polysaccharides (EPS). Does not act as a phosphodiesterase.

Gene Ontology
Function: cyclic-di-GMP binding; oxidoreductase activity; single-species biofilm formation